Regulation of Androgen receptor activity
Signed pathway graph from NCI-PID. Organism: Homo sapiens.

- POU2F1 activates transcription of (+) PSA; TMPRSS2; PDE9A
- POU2F1 promotes (+) cell proliferation (process)
- BRM/BAF57 activates transcription of (+) PSA
- BRM/BAF57 promotes (+) cell proliferation (process)
- FOXO1 represses transcription of (-) PSA
- FOXO1 suppresses (-) cell proliferation (process)
- GATA2 promotes (+) cell proliferation (process); positive regulation of transcription (process)
- positive regulation of transcription activates transcription of (+) PSA; TMPRSS2; PDE9A
- MDM2 promotes (+) proteasomal ubiquitin-dependent protein catabolic process (process)
- MDM2 represses transcription of (-) PSA
- NCOA1 activates transcription of (+) PSA; SRG3
- APPBP2 inhibits (-) T-DHT/AR
- CEBPA represses transcription of (-) PSA
- Cbp/p300 activates or gives rise to (+) T-DHT/AR/TIF2
- EGR1 activates transcription of (+) PSA
- EHMT2 activates transcription of (+) PSA
- Filamin A C-terminal fragment represses transcription of (-) PSA
- GSK3B activates or gives rise to (+) AR
- HOXB13 represses transcription of (-) PSA
- JUN activates transcription of (+) PSA
- KAT2B activates or gives rise to (+) T-DHT/AR/TIF2
- MAP2K4 activates or gives rise to (+) MAPK8
- MAP2K6 activates or gives rise to (+) MAPK14
- MYST2 represses transcription of (-) PSA
- NR2C1 represses transcription of (-) PSA
- NR2C2 represses transcription of (-) PSA
- RCHY1 promotes (+) proteasomal ubiquitin-dependent protein catabolic process (process)
- REL represses transcription of (-) PSA
- RXRs/9cRA represses transcription of (-) PSA
- SENP1 activates or gives rise to (+) HDAC1
- HDAC1 promotes (+) proteasomal ubiquitin-dependent protein catabolic process (process)
- HDAC1 represses transcription of (-) PSA
- SIRT1 activates or gives rise to (+) T-DHT/AR/TIF2
- SPDEF activates transcription of (+) PSA
- SRY represses transcription of (-) PSA
- TRIM24 activates transcription of (+) PSA
- ZMIZ2 activates transcription of (+) PSA
- AR is released or formed from T-DHT/AR
- AR activates or gives rise to (+) AR
- AR activates transcription of (+) PSA
- AR/GR is a complex of NR3C1, AR
- T-DHT/AR is a complex of DNAJA1, AR, T-DHT
- T-DHT/AR activates or gives rise to (+) HDAC7
- T-DHT/AR activates transcription of (+) TMPRSS2; PDE9A; SRG3; PSA
- T-DHT/AR promotes (+) proteasomal ubiquitin-dependent protein catabolic process (process); cell proliferation (process)
- T-DHT/AR/DAX-1 is a complex of NR0B1, T-DHT/AR
- T-DHT is released or formed from MAPK14, MAPK8, T-DHT/AR
- T-DHT activates or gives rise to (+) SRC
- T-DHT/AR/RACK1/Src is a complex of SRC, GNB2L1, T-DHT/AR
- T-DHT/AR/RACK1/Src promotes (+) cell proliferation (process)
- T-DHT/AR/RACK1/Src represses transcription of (-) PSA
- AR/RACK1/Src is a complex of epidermal growth factor receptor activity, SRC, GNB2L1, AR
- AR/RACK1/Src activates transcription of (+) KLK2; PSA
- AR/RACK1/Src promotes (+) cell proliferation (process)
- HDAC7 represses transcription of (-) PSA
- T-DHT/AR/Hsp90 is a complex of HSP90AA1, T-DHT/AR
- SRG3 activates transcription of (+) PSA; SRG3
- T-DHT/AR/TIF2 is a complex of PKN, NCOA2, T-DHT/AR
- T-DHT/AR/TIF2 activates or gives rise to (+) T-DHT/AR/TIF2
- T-DHT/AR/TIF2 activates transcription of (+) PSA
- T-DHT/AR/TIF2 promotes (+) cell proliferation (process)
- T-DHT/AR/TIF2/CARM1 is a complex of CARM1, T-DHT/AR/TIF2
- T-DHT/AR/TIF2/CARM1 activates transcription of (+) KLK2; PSA
- T-DHT/AR/TIP60 is a complex of KAT5, T-DHT/AR
- T-DHT/AR/TIP60 activates transcription of (+) PSA

Genes (45): APPBP2, AR, CARM1, CEBPA, DNAJA1, EGR1, EHMT2, FOXO1, GATA2, GSK3B, HDAC1, HDAC7, HOXB13, HSP90AA1, JUN, KAT2B, KAT5, KAT7, KLK2, MAP2K4, MAP2K6, MAPK14, MAPK8, MDM2, NCOA1, NCOA2, NR0B1, NR2C1, NR2C2, NR3C1, PDE9A, PKN1, POU2F1, RACK1, RCHY1, REL, SENP1, SIRT1, SMARCC1, SPDEF, SRC, SRY, TMPRSS2, TRIM24, ZMIZ2